Pathway figure: a MEP pathway found in plant plastids and prokaryotes
Paper: Increasing diterpene yield with a modular metabolic engineering system in E. coli: comparison of MEV and MEP isoprenoid precursor pathway engineering. Dana Morrone, et al. Appl Microbiol Biotechnol. 2010 Feb;85(6):1893-1906. PMC2811251, F1

Caption: a MEP pathway found in plant plastids and prokaryotes. DXS: DXP synthase, DXR: DXP reductase, IspD: ME-4-phosphate cytidyltransferase, IspE: 4-(cyt-5′-diphospho)-ME kinase, IspF: ME-2,4-cyclodiphosphate synthase, IspG: HMB-4-diphosphate synthase, IspH: HMB-4-diphosphate reductase. b MEV pathway found in eukaryotes. AAS: acetoacteyl-CoA synthase, HMGS: HMG-CoA synthase, HMGR: HMG-CoA reductase, MK: mevalonate kinase, PMK: phosphomevalonate kinase, PMD: mevalonate diphosphate decarboxylase, IDI: IPP isomerase
